Entner-Doudoroff shunt

2 reactions in ModelSEED biochemistry, ordered through shared intermediates.

1. 6-Phospho-D-gluconate hydro-lyase(2-dehydro-3-deoxy-6-phospho-D-gluconate-forming) (rxn01477): 6-Phospho-D-gluconate => H2O + 2-Keto-3-deoxy-6-phosphogluconate. EC 4.2.1.12; dG'0 -9.3 +/- 0.7 kcal/mol (eQuilibrator)
2. 2-dehydro-3-deoxy-D-gluconate-6-phosphate D-glyceraldehyde-3-phosphate-lyase (rxn03884): 2-Keto-3-deoxy-6-phosphogluconate <=> Pyruvate + Glyceraldehyde3-phosphate. EC 4.1.2.-, 4.1.2.14; dG'0 3.9 +/- 0.1 kcal/mol (openTECR)

Classes: Entner-Duodoroff Pathways; Sugar Degradation; Carbohydrate Degradation; Generation of Precursor Metabolite and Energy; Degradation/Utilization/Assimilation

Contained in: Entner-Doudoroff pathway I; superpathway of glycolysis and the Entner-Doudoroff pathway